cerebroside-sulfatase
EC 3.1.6.8
Class: Hydrolases > Acting on ester bonds > Sulfuric-ester hydrolases
Systematic name: cerebroside-3-sulfate 3-sulfohydrolase
Also called: arylsulfatase A; cerebroside sulfate sulfatase

[Reaction]
a cerebroside 3-sulfate + H2O = a cerebroside + sulfate

[Reactions in KEGG]
Sulfatide + H2O <=> Galactosylceramide + Sulfate (R04856)
Sulfatide + H2O <=> Galactosylceramide + Sulfate (R06280)
Lactosylceramide sulfate + H2O <=> Lactosylceramide + Sulfate (R12961)

[Substrates]
cerebroside 3-sulfate; H2O

[Products]
cerebroside; sulfate

[Pathways]
Sphingolipid metabolism (map00600)
Metabolic pathways (map01100)

[Comment]
Hydrolyses galactose-3-sulfate residues in a number of lipids. Also hydrolyses ascorbate 2-sulfate and many phenol sulfates.

[Orthologs]
arylsulfatase A (ARSA, K01134): human ARSA

[History]
EC 3.1.6.8 created 1972

[References]
Mehl E and Jatzkewitz H. [A cerebrosidesulfatase from swine kidney] Hoppe Seylers Z Physiol Chem 339:260-76 (1964) PMID:5829234
Roy AB. Sulphatases, lysosomes and disease. Aust J Exp Biol Med Sci 54:111-35 (1976) PMID:13772
